MNXR102776: PI4P5K 18 0 18 2

Reaction: Pail345p hs 18 0 18 2 + ADP = Pail45p hs 18 0 18 2 + ATP
Not balanced or not checked.
Compounds:
- Pail345p hs 18 0 18 2 (MNXM147551; biggM:pail345p_hs_18_0_18_2)
- ADP (MNXM40333; chebi:456216), C10H12N5O10P2, charge -3, SMILES NC1=NC=NC2=C1N=CN2[C@@H]1O[C@H](COP(=O)([O-])OP(=O)([O-])[O-])[C@@H](O)[C@H]1O
- Pail45p hs 18 0 18 2 (MNXM147563; biggM:pail45p_hs_18_0_18_2)
- ATP (MNXM3; chebi:30616), C10H12N5O13P3, charge -4, SMILES NC1=NC=NC2=C1N=CN2[C@@H]1O[C@H](COP(=O)([O-])OP(=O)([O-])OP(=O)([O-])[O-])[C@@H](O)[C@H]1O

The same reaction in each source database:
- BiGG PI4P5K_18_0_18_2 (PI4P5K 18 0 18 2): ADP C10H12N5O10P2 + H+ + Pail345p hs 18 0 18 2[c] = ATP C10H12N5O13P3 + Pail45p hs 18 0 18 2[c]
